Pathway figure: Model of ApoER2 and VLDLR mediated signaling during cortical development
Paper: Differential Action of Reelin on Oligomerization of ApoER2 and VLDL Receptor in HEK293 Cells Assessed by Time-Resolved Anisotropy and Fluorescence Lifetime Imaging Microscopy. Paula Dlugosz, et al. Front Mol Neurosci. 2019;12:53. PMC6403468, F13
Candidate Homo sapiens genes, from OCR of the figure and alias matching: DCC, DAB1, CP

Caption: Model of ApoER2 and VLDLR mediated signaling during cortical development. Radial glia cells divide asymmetrically to produce postmitotic neurons. During early stages of cortical development these neurons migrate via somal translocation. When the thickness of the cerebral wall increases neurons switch their migration mode to multipolar migration followed by locomotion. Thus, polarized neurons leave the ventricular (VZ) and subventricular zone (SVZ), depolarize and migrate through the IZ via a multipolar migration mode. The depolarization step is ill defined and may involve ApoER2 (A)-mediated signaling driven by the central Reelin fragment R3–6 (box 1). Repolarization of the neurons as prerequisite to glia cell guided locomotion is induced by Dab1 phosphorylation mediated by a netrin 1—deleted in colon cancer (DCC) signaling cascade and/or by the canonical Reelin pathway (box 2). Locomotion and terminal translocation is orchestrated by a complex set of Reelin (full length, FL) signals transmitted by clustering of ApoER2 (A) and VLDLR (V) homo- oligomers, leading to Dab1 phosphorylation (box 3). CP, cortical plate; IZ, intermediate zone; MZ, marginal zone.
